Molecular mechanisms of the non-coenzyme action of thiamin in brain: biochemical, structural and pathway analysis
Molecular mechanisms of the non-coenzyme action of thiamin in brain: biochemical, structural and pathway analysis. Garik Mkrtchyan, et al. Sci Rep. 2015;5:12583. PMC4515825, F9

(A)—Distribution of fluxes at a lower thiamin level, when it mainly acts as the coenzyme of ThDP-dependent enzymes (Kd ∼ 10−6–10−7 M). (B)—Metabolic switch to increased flux through the TCA cycle in the presence of an excess of thiamin and derivatives exerting a non-coenzyme action (Kd ∼ 10−5 M). Stimulation and inhibition of the enzymes by thiamin and/or derivatives are shown by plus and minus annotations near the corresponding reactions. Effects on MDH 1 and MDH2 refer to low saturation of the enzymes with oxaloacetate. Effects on GDH depend on saturation with substrates and the present thiamin derivative, as shown in and described in the text.

Possible Homo sapiens genes, matched automatically to the figure's text: MDH2, PDXK, MDH1
